Organism: Berkleasmium sp. Dzf12
Core enzymes: none

Genes, in cluster order
- palD (WYV77117.1): FAD-linked oxidoreductase PalD

References: PMID 38581278, doi:10.1002/anie.202401979

The cluster makes palmarumycin C12 (FunBGCs FBGC00743).